Operon: asnS
Organism: Escherichia coli K-12 MG1655
Source: RegulonDB 14.5
Location: 987585-988985, reverse strand
Promoter sequences: the transcription start is the capital letter

Genes in order:
1. asnS (b0930): asparagine—tRNA ligase

Transcription units:
- asnS, from promoter asnSp, start -59 from asnS, sequence tctttcgctgcatttgcgaattctgcttgtctgattgcagatgccaggtaacataggtatCcccccatttacgggtggaca; ends at a mapped terminator. Weak evidence, PMID 31964733.
